RHEA:74483: (-)-cyclopenine synthase

Enzyme classification: EC 1.14.11.81, (-)-cyclopenine synthase
Equation: (Z)-dehydrocyclopeptine + 2-oxoglutarate + O2 = (-)-cyclopenine + succinate + CO2
Left side:
- (Z)-dehydrocyclopeptine: CHEBI:71330; formula C17H14N2O2, charge 0; SMILES CN1C(=O)c2ccccc2NC(=O)/C1=C/c1ccccc1
- 2-oxoglutarate [2-oxoglutarate(2−)]: CHEBI:16810; formula C5H4O5, charge -2; SMILES O=C([O-])CCC(=O)C(=O)[O-]
- O2 [dioxygen]: CHEBI:15379; formula O2, charge 0; SMILES O=O
Right side:
- (-)-cyclopenine [(−)-cyclopenine]: CHEBI:193522; formula C17H14N2O3, charge 0; SMILES CN1C(=O)c2ccccc2NC(=O)[C@]12O[C@@H]2c1ccccc1
- succinate [succinate(2−)]: CHEBI:30031; formula C4H4O4, charge -2; SMILES O=C([O-])CCC(=O)[O-]
- CO2 [carbon dioxide]: CHEBI:16526; formula CO2, charge 0; SMILES O=C=O
Reaction SMILES (left to right): CN1C(=O)C2=C(C=CC=C2)NC(=O)/C1=C/C1=CC=CC=C1.O=C([O-])CCC(=O)C(=O)[O-].O=O>>CN1C(=O)C2=CC=CC=C2NC(=O)[C@]12O[C@@H]2C1=CC=CC=C1.O=C([O-])CCC(=O)[O-].O=C=O
Status: approved, chemically balanced.
Cross-references: MetaCyc RXN-16977; KEGG R13111

Enzymes curated in Swiss-Prot (2 proteins, 2 organisms):
- Aspergillus nidulans (strain FGSC A4 / ATCC 38163 / CBS 112.46 / NRRL 194 / M139) (Emericella nidulans): asqJ, Iron/alpha-ketoglutarate-dependent dioxygenase asqJ (Q5AR53; physiological direction right-to-left; experimental; PMID:25251934)
- Penicillium thymicola: penM, Iron/alpha-ketoglutarate-dependent dioxygenase penM (A0A1B2CTC6; physiological direction left-to-right; by similarity)

Literature: PMID:35721870, PMID:25251934, PMID:27442345, PMID:32131594, PMID:26553478, PMID:28726913, PMID:29876666, PMID:29563492, PMID:29314482
